GSDMD-mediated pyroptosis in DCM
Gasdermin D-Mediated Pyroptosis in Diabetic Cardiomyopathy: Molecular Mechanisms and Pharmacological Implications. Zhou Liu, et al. Molecules. 2023 Dec;28(23). PMC10708146, F2

GSDMD-mediated pyroptosis in DCM. Metabolic disorders are crucial to the pathogenesis of DCM. Hyperglycemia and hyperlipidemia affect mitochondrial dysfunction to release mtDNA and mtROS, activate the NFκB signaling pathway, promote the transcription of non-coding RNAs and inflammasome assembly (NLRP3 or AIM2), and activate caspase-1 cleavage of GSDMD to produce an N-terminal GSDMD fragment, which mediates the formation of membrane pores, promoting inflammatory cytokines secretion

Automatic matches of the figure's words to Homo sapiens gene names (unchecked): TLR4, MYD88, IRF3, METTL14, CGAS, AIM2, MED12, NLRP3, SIRT3, GSDMD, MIAT
